A drug

Properties:
* Formula: C22H25F2NO4. HCl
* Exact mass: 441.1518
* Mol weight: 441.89

Efficacy:
* Antihypertensive, Vasodilator, beta1-Adrenergic receptor antagonist

Diseases:
* Hypertension

Targets:
* ADRB1

Pathways of the targets:
* Neuroactive ligand-receptor interaction (hsa04080)
* Adrenergic signaling in cardiomyocytes (hsa04261)

Metabolism:
* Enzyme: CYP2D6

Interactions:
* DDI search

Class:
* Cardiovascular agent
* DG01466  Adrenergic receptor antagonist
* DG01464  beta-Adrenergic receptor antagonist (Beta blocker)
* DG01461  beta1-Adrenergic receptor antagonist
* DG03231  Antihypertensive
* Metabolizing enzyme substrate
* DG01644  CYP2D6 substrate

Name of this drug: Nebivolol hydrochloride (USAN)
KEGG drug D06622
Also called: Bystolic (TN)

Products:
* NEBIVOLOL (A-S Medication Solutions) ,

Classification:
* Anatomical Therapeutic Chemical (ATC) classification > C CARDIOVASCULAR SYSTEM > C07 BETA BLOCKING AGENTS > C07A BETA BLOCKING AGENTS > C07AB Beta blocking agents, selective > C07AB12 Nebivolol
* USP drug classification > Cardiovascular Agents > Beta-adrenergic Blocking Agents > Beta-1 Selective > Nebivolol
* Drug groups > Cardiovascular agent > DG01466  Adrenergic receptor antagonist > DG01464  beta-Adrenergic receptor antagonist (Beta blocker) > DG01461  beta1-Adrenergic receptor antagonist > DG00319  Nebivolol
* Drug groups > Cardiovascular agent > DG03231  Antihypertensive > DG00319  Nebivolol
* Drug groups > Metabolizing enzyme substrate > DG01644  CYP2D6 substrate > DG00319  Nebivolol
* Drug classes > Cardiovascular agent > DG03231  Antihypertensive
* Target-based classification of drugs > G Protein-coupled receptors > Rhodopsin family > Adrenaline > ADRB1
* New drug approvals in the USA [br08319.html] > New molecular entities and new therapeutic biological products
* New drug approvals in the USA, Europe and Japan [br08328.html] > Approval dates by FDA, EMA and PMDA
* Drug metabolizing enzymes and transporters [br08309.html] > Drug metabolizing enzymes

Comment:
* Highly selective b1 antagonist with non-adrenergic vasodilating properties due to the release of nitric oxide from vascular endothelium, studied in the treatment of hypertension, congestive heart failure and other cardiovascular events
* ATC code: C07AB12
* Chemical structure group: DG00319
* Product (DG00319): D06622<US>

Cross-references:
* CAS: 152520-56-4
* PubChem: 47208273
* LigandBox: D06622
